UCN3 (Homo sapiens): relations recorded in Comparative Toxicogenomics Database
Gene-to-gene relations here were derived automatically, often by joining two papers through a shared chemical. They need not mean that one gene acts on the other.

UCN3 has its expression controlled by PPARA [PMID 19710929].
UCN3 is affected by 4,4'-sulfonyldiphenol [PMID 31601247]; Arsenic [PMID 25304211]; CGP 52608 [PMID 28238834]; arsenite(3-) [PMID 23974009]; benzo[a]pyrene [PMID 27901495]; fonofos [PMID 22847954]; parathion [PMID 22847954]; pirinixic acid [PMID 19710929]; terbufos [PMID 22847954]; valproic acid [PMID 29154799].
UCN3 is in a complex with RORA.